Relations of Homo sapiens NBN in Comparative Toxicogenomics Database, through Pathway Commons
This database curates links between chemicals and genes. Its gene-to-gene pairs are inferred by rule, often only because both genes are linked to the same chemical, so the cited papers may not show a direct effect.

NBN has its expression controlled by CYP3A4 [PMID 33884520]; ESR1 [PMID 20884965]; NOG [PMID 27188386]; TP53 [PMID 15016801, 36634904].
NBN has its state changed by ATM [PMID 10608806, 10766245, 10802669, 10839544, 10839545, 12433983 and 69 more]; OGA.
NBN is affected by (-)-epigallocatechin 3-gallate [PMID 22079256]; 17beta-estradiol [PMID 36581016]; 2-palmitoylglycerol [PMID 37199045]; 4-hydroxynon-2-enal [PMID 12419474, 19191707]; 5-aza-2'-deoxycytidine [PMID 17991895]; 5-fluorouracil; Arsenic Trioxide [PMID 17530438]; CGP 52608 [PMID 28238834]; Delta(9)-tetrahydrocannabinol [PMID 32272438]; FR900359 [PMID 37730182]; N-acetyl-L-cysteine [PMID 15489221]; N-methyl-4-phenylpyridinium [PMID 24810058]; Nonidet P-40 [PMID 26552463]; Ptaquiloside [PMID 22143989]; Resveratrol [PMID 22644231, 23557933, 24933654, 25505154]; acrolein [PMID 32699268]; aflatoxin M1 [PMID 30928695]; all-trans-retinoic acid [PMID 33167477]; alpha-pinene [PMID 32699268]; aristolochic acid A [PMID 33212167]; bis(2-chloroethyl) sulfide [PMID 12884408, 19778212, 29217481]; butanal [PMID 26079696]; caffeine [PMID 35688186]; celastrol [PMID 17010675]; cisplatin [PMID 26723870, 30871063].
NBN is affected by copper(II) sulfate [PMID 19549813]; delphinidin [PMID 19182879]; dorsomorphin [PMID 27188386]; doxorubicin [PMID 15489221, 29803840, 36634904]; entinostat [PMID 27188386]; enzyme inhibitor [PMID 23301498]; gedunin [PMID 17010675]; genistein [PMID 20884965]; hexadecanoic acid [PMID 28073184]; isotretinoin [PMID 20436886]; ivermectin [PMID 32959892]; methylmercury chloride [PMID 23179753, 26272509, 27188386]; myristicin [PMID 24792648]; oxybenzone [PMID 36581016]; ozone [PMID 32699268, 35430440]; paracetamol [PMID 21420995, 33387578]; pentamidine [PMID 20144237]; potassium chromate [PMID 22079256]; potassium dichromate [PMID 23718831]; quercetin [PMID 21632981]; trichostatin A [PMID 28542535]; valproic acid [PMID 17963808, 21427059, 23179753, 25064622, 25979313, 27188386 and 1 more]; volatile organic compound [PMID 32699268]; vorinostat [PMID 27188386].
NBN is in a complex with MRE11 [PMID 8756642, 9590181, 9705271, 10346816, 10426999, 10612394 and 20 more]; RAD50 [PMID 8756642, 9590181, 9705271, 10346816, 10426999, 10612394 and 20 more]; RORA.